CISD2 (CDGSH iron sulfur domain 2)
Signalling relations curated in SPIKE. Organism: Homo sapiens.

Downstream: CISD2 activates (+) the regulation of BECN1 by BCL2 by physical interaction, acting on BCL2. binds Bcl-2 at ER [Chang 2010, PMID 20010695]
Downstream: CISD2 activates (+) BCL2 by physical interaction. aka NAF-1, Regulates Bcl-2 at ER [Chang 2010, PMID 20010695]
Interacts with: CSH1 (Y2H) [PMID 17145710]; IKBKE (Y2H) [PMID 17145710, 17353931]